Glutathione
Cricetinae, Comparative Toxicogenomics Database, MeSH D005978

Effects on cell and tissue processes:
- [tianeptine results in increased glutathione metabolic process] which results in decreased abundance of Glutathione, in Liver (PMID 2818624)
